Organism: Homo sapiens

Complexes listed under this subunit:
- [this subunit] x2 [PDB; PDB:3dl2, PDB:2i6t]

Subunit: UEVLD